glucose-1-phosphate phosphodismutase
Rhea reaction RHEA:16397

Enzyme classification: EC 2.7.1.41, glucose-1-phosphate phosphodismutase
Equation: 2 D-glucopyranose 1-phosphate = D-glucose 1,6-bisphosphate + D-glucose
Left side:
- 2 x D-glucopyranose 1-phosphate [D-glucopyranose 1-phosphate(2−)]: CHEBI:57629; formula C6H11O9P, charge -2; SMILES O=P([O-])([O-])OC1O[C@H](CO)[C@@H](O)[C@H](O)[C@H]1O
Right side:
- D-glucose 1,6-bisphosphate [D-glucose 1,6-bisphosphate(4−)]: CHEBI:58232; formula C6H10O12P2, charge -4; SMILES O=C[C@H](OP(=O)([O-])[O-])[C@@H](O)[C@H](O)[C@H](O)COP(=O)([O-])[O-]
- D-glucose [D-glucopyranose]: CHEBI:4167; formula C6H12O6, charge 0; SMILES OC[C@H]1OC(O)[C@H](O)[C@@H](O)[C@@H]1O
Reaction SMILES (left to right): O=P([O-])([O-])OC1O[C@H](CO)[C@@H](O)[C@H](O)[C@H]1O.O=P([O-])([O-])OC1O[C@H](CO)[C@@H](O)[C@H](O)[C@H]1O>>[H]C(=O)[C@H](OP(=O)([O-])[O-])[C@@H](O)[C@H](O)[C@H](O)COP(=O)([O-])[O-].OC[C@H]1OC(O)[C@H](O)[C@@H](O)[C@@H]1O
Status: approved, chemically balanced.
Gene Ontology function: GO:0047937 glucose-1-phosphate phosphodismutase activity
Cross-references: MetaCyc GLUCOSE-1-PHOSPHATE-PHOSPHODISMUTASE-RXN; KEGG R00960

Literature: PMID:13366982, PMID:15400363
